Eip74EF (Ecdysone-induced protein 74EF)
Drosophila melanogaster, DroID transcription factor to gene interactions

Targets from REDfly-18-JAN-11 (2):
Eig71Eg, Eip74EF
